3-(4-t-butylphenyl)-N-(2,3-dihydrobenzo(b)(1,4)dioxin-6-yl)acrylamide
Homo sapiens, Comparative Toxicogenomics Database, MeSH C500530

3-(4-t-butylphenyl)-N-(2,3-dihydrobenzo(b)(1,4)dioxin-6-yl)acrylamide results in increased phosphorylation of protein:
- AKT1, MTOR (PMID 21349818)

3-(4-t-butylphenyl)-N-(2,3-dihydrobenzo(b)(1,4)dioxin-6-yl)acrylamide results in increased expression of protein:
- EGFR (PMID 21349818)

Interactions in context:
- 3-(4-t-butylphenyl)-N-(2,3-dihydrobenzo(b)(1,4)dioxin-6-yl)acrylamide inhibits the reaction [evodiamine results in increased expression of BAX protein] (PMID 38878560)
- 3-(4-t-butylphenyl)-N-(2,3-dihydrobenzo(b)(1,4)dioxin-6-yl)acrylamide analog binds to and results in decreased activity of TRPV1 protein (PMID 17585749)
- 3-(4-t-butylphenyl)-N-(2,3-dihydrobenzo(b)(1,4)dioxin-6-yl)acrylamide inhibits the reaction [anandamide promotes the reaction [TRPV1 protein results in increased uptake of Calcium]] (PMID 15615864)
- 3-(4-t-butylphenyl)-N-(2,3-dihydrobenzo(b)(1,4)dioxin-6-yl)acrylamide inhibits the reaction [arachidonyl dopamine promotes the reaction [TRPV1 protein results in increased uptake of Calcium]] (PMID 15615864)
- 3-(4-t-butylphenyl)-N-(2,3-dihydrobenzo(b)(1,4)dioxin-6-yl)acrylamide inhibits the reaction [Capsaicin results in increased activity of TRPV1 protein] (PMID 15615864)
- 3-(4-t-butylphenyl)-N-(2,3-dihydrobenzo(b)(1,4)dioxin-6-yl)acrylamide inhibits the reaction [N-oleoyldopamine promotes the reaction [TRPV1 protein results in increased uptake of Calcium]] (PMID 15615864)
- 3-(4-t-butylphenyl)-N-(2,3-dihydrobenzo(b)(1,4)dioxin-6-yl)acrylamide inhibits the reaction [Protons promotes the reaction [TRPV1 protein results in increased uptake of Calcium]] (PMID 15615864)
- 3-(4-t-butylphenyl)-N-(2,3-dihydrobenzo(b)(1,4)dioxin-6-yl)acrylamide inhibits the reaction [Protons results in increased activity of TRPV1 protein] (PMID 15615864)

Effects on cell and tissue processes:
- 3-(4-t-butylphenyl)-N-(2,3-dihydrobenzo(b)(1,4)dioxin-6-yl)acrylamide inhibits the reaction [evodiamine affects regulation of mitochondrial membrane potential], in Kidney Tubules, Proximal, Cell Line, Transformed, Mitochondria (PMID 38878560)
